One subsystem of Rienksma2014 - Genome-scale constraint-based metabolic model of M.tuberculosis (BioModels MODEL1411110000), a genome-scale metabolic model of Mycobacterium tuberculosis: 4 reactions and 4 genes.

- dTDP-6-deoxy-L-mannose + 4-Hydroxybenzoate => dTDP + Rhamnose-benzoic acid in the cytoplasm. PHBADA (EC 2.4.1.-), encoded by Rv2962c.
- S-Adenosyl-L-methionine + Rhamnose-benzoic acid => S-Adenosyl-L-homocysteine + p-hydroxybenzoic acid derivative I in the cytoplasm. PHBADB (EC 2.4.1.-), encoded by Rv2959c.
- dTDP-6-deoxy-L-mannose + p-hydroxybenzoic acid derivative I + GDP-L-fucose => dTDP + GDP + Glycosylated p-HBAD I in the cytoplasm. PHBADC (EC 2.4.1.-), encoded by Rv2957 and Rv2958c.
- 3 S-Adenosyl-L-methionine + Glycosylated p-HBAD I => 3 S-Adenosyl-L-homocysteine + p-hydroxybenzoic acid derivative II in the cytoplasm. PHBADD, no gene assigned.

Genes: Rv2959c, Rv2957, Rv2958c, Rv2962c

Subsystem: p-HBAD biosynthesis